β-alanine biosynthesis III

Organism: Escherichia coli K-12 MG1655
Source: EcoCyc 27.1

Reactions in order:
1. H+ + L-aspartate => β-alanine + CO2 (EC 4.1.1.11; ASPDECARBOX-RXN)
   enzyme: aspartate 1-decarboxylase, encoded by panD (b0131); inhibited by sodium tetrahydridoborate, D-cycloserine, D-serine (competitive), acetyl-CoA-bound PanD maturation factor, hydroxylamine, hydrazine; Km L-aspartate 151 µM; kcat L-aspartate 0.57 /s; evidence: experimental, PMID 6767707, 9169598, 25910242. Note: The enzyme was first purified from E. coli W [PMID 381298].

Genes (1): panD

Identifier: PWY-5155
Pathway class: β Alanine Biosynthesis
Part of: superpathway of coenzyme A biosynthesis I (bacteria)
Linked pathways: β-alanine -> phosphopantothenate biosynthesis I; L-aspartate -> L-aspartate biosynthesis
Evidence: experimental
References: PMID 6767707

Summary:
β-alanine is an important precursor of (R)-pantothenate biosynthesis. In bacteria, the main route of β-alanine synthesis is the single-step decarboxylation of L-aspartate.

β-alanine biosynthesis by L-aspartate decarboxylation appears to be exclusive to prokaryotes. Eukaryotes employ alternative multi-step pathways to achieve the same goal (see β-alanine biosynthesis I, β-alanine biosynthesis II and uracil degradation I (reductive)). 

The enzyme catalyzing the decarboxylation of L-aspartate, aspartate 1-decarboxylase, is one of a small class of enzymes that use a covalently bound pyruvoyl prosthetic group. The pyruvoyl group is thought to act analogously to a pyridoxal phosphate cofactor by forming a Schiff base with the amino group of the substrate and then serving as an electron sink to facilitate the decarboxylation [PMID 2197977].

Review: Leonardi, R. and Jackowski, S., Biosynthesis of Pantothenic Acid and Coenzyme A, EcoSal Online, Module 3.6.3.4
